One subsystem of iJN1463, a genome-scale metabolic model of Pseudomonas putida KT2440: 14 reactions and 11 genes.

- Glyceraldehyde 3-phosphate + H+ + Pyruvate → CO2 + 1-deoxy-D-xylulose 5-phosphate in the cytosol. 1-deoxy-D-xylulose 5-phosphate synthase (EC 2.2.1.7), encoded by dxs.
- 1-deoxy-D-xylulose 5-phosphate + H+ + NADPH → 2-C-methyl-D-erythritol 4-phosphate + NADP+ in the cytosol. 1-deoxy-D-xylulose reductoisomerase (EC 1.1.1.267), encoded by dxr.
- 2-C-methyl-D-erythritol 4-phosphate + CTP + H+ → 4-(cytidine 5'-diphospho)-2-C-methyl-D-erythritol + Diphosphate in the cytosol. 2-C-methyl-D-erythritol 4-phosphate cytidylyltransferase (EC 2.7.7.60), encoded by ispD.
- 4-(cytidine 5'-diphospho)-2-C-methyl-D-erythritol + ATP → 2-phospho-4-(cytidine 5'-diphospho)-2-C-methyl-D-erythritol + ADP + H+ in the cytosol. 4-(cytidine 5'-diphospho)-2-C-methyl-D-erythritol kinase (EC 2.7.1.148), encoded by ispE.
- 2-phospho-4-(cytidine 5'-diphospho)-2-C-methyl-D-erythritol → 2-C-methyl-D-erythritol 2,4-cyclodiphosphate + CMP in the cytosol. 2-C-methyl-D-erythritol 2,4-cyclodiphosphate synthase (EC 4.6.1.12), encoded by ispF.
- 2-C-methyl-D-erythritol 2,4-cyclodiphosphate + 2 Flavodoxin reduced + H+ → 2 Flavodoxin semi oxidized + 1-hydroxy-2-methyl-2-(E)-butenyl 4-diphosphate + H2O in the cytosol. 2C-methyl-D-erythritol 2,4 cyclodiphosphate dehydratase, encoded by fdxA and ispG.
- 1-hydroxy-2-methyl-2-(E)-butenyl 4-diphosphate + H+ + NADH → Dimethylallyl diphosphate + H2O + NAD+ in the cytosol. 1-hydroxy-2-methyl-2-(E)-butenyl 4-diphosphate reductase (dmpp) (EC 1.17.1.2), encoded by ispH.
- Dimethylallyl diphosphate + Isopentenyl diphosphate → Geranyl diphosphate + Diphosphate in the cytosol. Dimethylallyltranstransferase (EC 2.5.1.1), encoded by ispA.
- Geranyl diphosphate + Isopentenyl diphosphate → Farnesyl diphosphate + Diphosphate in the cytosol. Geranyltranstransferase (EC 2.5.1.10), encoded by ispA.
- Farnesyl diphosphate + 8 Isopentenyl diphosphate → 8 Diphosphate + Undecaprenyl diphosphate in the cytosol. Undecaprenyl diphosphate synthase (EC 2.5.1.31), encoded by uppS.
- Isopentenyl diphosphate ⇌ Dimethylallyl diphosphate in the cytosol. Isopentenyl-diphosphate D-isomerase (EC 5.3.3.2), encoded by PP_0565.
- 1-hydroxy-2-methyl-2-(E)-butenyl 4-diphosphate + H+ + NADH → H2O + Isopentenyl diphosphate + NAD+ in the cytosol. 1-hydroxy-2-methyl-2-(E)-butenyl 4-diphosphate reductase (ipdp) (EC 1.17.1.2), encoded by ispH.
- 2-phospho-4-(cytidine 5'-diphospho)-2-C-methyl-D-erythritol → 2-C-methyl-D-erythritol 2,4-cyclodiphosphate + CMP in the cytosol. 2-C-methyl-D-erythritol 2,4-cyclodiphosphate synthase (EC 4.6.1.12), encoded by ispF.
- 2-C-methyl-D-erythritol 4-phosphate + CTP → 4-(cytidine 5'-diphospho)-2-C-methyl-D-erythritol + Diphosphate in the cytosol. 2-C-methyl-D-erythritol 4-phosphate cytidylyltransferase, encoded by ispD.

Subsystem: Cofactor and Prosthetic Group Biosynthesis, Terpenoid backbone biosynthesis